MNXR99934: Beta-galactosidase, lysosomal

Reaction: D-Galactose (MNXM1364488) + Keratan sulfate I, degradation product 27 (MNXM8796) = Keratan sulfate I, degradation product 26 (MNXM8795) + H2O (WATER)
Not balanced or not checked.
Compounds:
- D-Galactose (MNXM1364488; biggM:gal), C6H12O6, charge 0, SMILES OC[C@H]1O[C@H](O)[C@H](O)[C@@H](O)[C@H]1O
- Keratan sulfate I, degradation product 27 (MNXM8796; biggM:ksi_deg27)
- Keratan sulfate I, degradation product 26 (MNXM8795; biggM:ksi_deg26)
- H2O (WATER; mnx:WATER), H2O, charge 0, SMILES [H]O[H]

The same reaction in each source database:
- BiGG GALASE10ly (Beta-galactosidase, lysosomal): D-Galactose + Keratan sulfate I, degradation product 27 = H2O H2O + Keratan sulfate I, degradation product 26
